Prolactin

Organism: Homo sapiens
Source: NetPath (Pathway Commons 12)

Steps (the source gives no order; links and order are inferred where one step's product is used by another):

Reaction 1: Transport
Moves between compartments (not named in the source): CREBBP
References, PMID: 20962278
Followed by: step 2

Reaction 2: Acetylation
Inputs: PRLR
Outputs: PRLR {n-acetyl-lysine at 505, n-acetyl-lysine at 526, n-acetyl-lysine at 277} [cytoplasm]
Enzyme or catalyst: CREBBP
References, PMID: 20962278

Reaction 3: Binding
Participants: PRLR
References, PMID: 9212050

Reaction 4: Binding
Participants: PLAU, SERPINE1
References, PMID: 9724020

Reaction 5: Transport
Moves between compartments (not named in the source): PTPN1
References, PMID: 10993888

Reaction 6: Binding
Participants: STAT5A, PPIB:PRL [Nucleus]
Where:
  PPIB:PRL = complex of PPIB, PRL
References, PMID: 11997457

Reaction 7: Binding
Participants: CENPJ (CPAP), STAT5A
References, PMID: 12198240

Reaction 8: Binding
Participants: PRLR, SIRPA
References, PMID: 20826546

Reaction 9: Binding
Participants: PRLR, CISH
References, PMID: 12761205, 11713228

Reaction 10: Transport
Inputs: PTPN11:STAT5A [cytoplasm]
Outputs: STAT5A:PTPN11 [Nucleus]
Where:
  PTPN11:STAT5A = complex of PTPN11, STAT5A
  STAT5A:PTPN11 = complex of STAT5A, PTPN11
References, PMID: 12060651

Reaction 11: Transport
Moves between compartments (not named in the source): CENPJ (CPAP)
References, PMID: 12198240

Reaction 12: Transport
Inputs: PRLR:PRL [plasma membrane]
Outputs: PRLR:PRL [cytoplasm]
Where:
  PRLR:PRL = complex of PRLR, PRL
References, PMID: 9175708

Reaction 13: Transport
Moves between compartments (not named in the source): MAPK3
References, PMID: 8845300, 7980591

Reaction 14: Binding
Participants: PRLR:SRC, DNM2
Where:
  PRLR:SRC = complex of PRLR, SRC
References, PMID: 19056863

Reaction 15: Binding
Participants: GRB2, CBL
References, PMID: 9259313

Reaction 16: Binding
Participants: PIAS3, STAT5A
References, PMID: 11997457

Reaction 17: Binding
Participants: STAT5B, JAK2
References, PMID: 10770492

Reaction 18: Binding
Participants: SHC1, SOS1
References, PMID: 8808687

Reaction 19: Binding
Participants: PRLR, IRS1:PIK3R1 [cytoplasm]
Where:
  IRS1:PIK3R1 = complex of IRS1, PIK3R1
References, PMID: 8999900

Reaction 20: Binding
Participants: JAK2, PTPN11
References, PMID: 8598196

Reaction 21: Binding
Participants: PTPN11, JAK2:PRLR [cytoplasm]
Where:
  JAK2:PRLR = complex of JAK2, PRLR
References, PMID: 8598196, 16959766

Reaction 22: Binding
Participants: CBL, PIK3R1:PIK3R2 [cytoplasm]
Where:
  PIK3R1:PIK3R2 = complex of PIK3R1, PIK3R2
References, PMID: 9259313

Reaction 23: Binding
Participants: STAT5A, AGAP2
References, PMID: 20075866

Reaction 24: Binding
Participants: NEK3, PRLR
References, PMID: 15618286

Reaction 25: Binding
Participants: VAV1, PRLR
References, PMID: 7768923, 11328862, 10221598

Reaction 26: Binding
Participants: TEC:VAV1 [cytoplasm], PRLR
Where:
  TEC:VAV1 = complex of TEC, VAV1
References, PMID: 11328862

Reaction 27: Binding
Participants: TEC, PRLR
References, PMID: 11328862

Reaction 28: Binding
Participants: SOCS3, PRLR
References, PMID: 11713228

Reaction 29: Binding
Participants: SOCS1, JAK2
References, PMID: 10455112, 14522994, 11713228, 10630404

Reaction 30: Binding
Participants: SH2B1, FLNA
References, PMID: 21566085

Reaction 31: Binding
Participants: SH2B1, JAK2
References, PMID: 19342444

Reaction 32: Binding
Participants: PAK1, NCK1
References, PMID: 21719533

Reaction 33: Binding
Participants: CREBBP, PRLR
References, PMID: 20962278

Reaction 34: Binding
Participants: GRB2, SOS1
References, PMID: 8808687, 7628388

Reaction 35: Binding
Participants: SHC1, GRB2
References, PMID: 21726627, 10838162, 8808687, 7628388, 9484913

Reaction 36: Binding
Participants: PRLR, RAF1
References, PMID: 8119890

Reaction 37: Binding
Participants: VAV2, NEK3
References, PMID: 15618286

Reaction 38: Binding
Participants: NEK3, VAV1
References, PMID: 15618286

Reaction 39: Binding
Participants: PRLR, FBXW11
References, PMID: 15082796

Reaction 40: Binding
Participants: JAK2, PPIA
References, PMID: 12668872

Reaction 41: Binding
Participants: PRLR, PPIA
References, PMID: 12668872

Reaction 42: Binding
Participants: FYN, CBL
References, PMID: 9890970

Reaction 43: Binding
Participants: PRLR, JAK2
References, PMID: 9202403, 7534288, 7592639, 7508935, 94849139911, 9099911, 7537736

Reaction 44: Binding
Participants: STAT5A, PRLR
References, PMID: 21816901, 9312112

Reaction 45: Binding
Participants: YWHAG, PRLR
References, PMID: 12819209

Reaction 46: Binding
Participants: PRLR, YWHAZ
References, PMID: 12819209

Reaction 47: Binding
Participants: STAT5B:STAT5A [cytoplasm], SOCS7
Where:
  STAT5B:STAT5A = complex of STAT5B, STAT5A
References, PMID: 15677474

Reaction 48: Binding
Participants: MYB, STAT5A
References, PMID: 19036881

Reaction 49: Binding
Participants: GRB2, PTPN6
References, PMID: 14551136

Reaction 50: Binding
Participants: SOCS1, GRB2
References, PMID: 14551136

Reaction 51: Binding
Participants: STAT5B
References, PMID: 20962278, 9528750, 10537136

Reaction 52: Binding
Participants: STAT5A, STAT5B
References, PMID: 9162035, 10537136, 11923474

Reaction 53: Binding
Participants: CAMLG, PRLR
References, PMID: 21128111

Reaction 54: Binding
Participants: GRB2, PTPN11
References, PMID: 12531430

Reaction 55: Binding
Participants: PRLR, SRC
References, PMID: 8584023

Reaction 56: Binding
Participants: STAT5A
References, PMID: 11751614, 10537136, 10514551

Reaction 57: Binding
Participants: PRLR, HMGN2
References, PMID: 21816901

Reaction 58: Binding
Participants: PIK3CB:PIK3CA:PIK3CG [cytoplasm], GAB2
Where:
  PIK3CB:PIK3CA:PIK3CG = complex of PIK3CB, PIK3CA, PIK3CG
References, PMID: 10991949

Reaction 59: Binding
Participants: PTPN11, GAB2
References, PMID: 10991949

Reaction 60: Binding
Participants: PTPN11, PRLR
References, PMID: 10991949

Reaction 61: Binding
Participants: FYN, PIK3R1:PIK3R2 [cytoplasm]
References, PMID: 9460655

Reaction 62: Binding
Participants: PRLR, FYN
References, PMID: 7935483, 10585417

Reaction 63: Binding
Participants: BTRC, PRLR
References, PMID: 16278670

Reaction 64: Binding
Participants: AGAP2, PRLR:STAT5A [cytoplasm]
Where:
  PRLR:STAT5A = complex of PRLR, STAT5A
References, PMID: 20075866

Reaction 65: Binding
Participants: PRLR, AGAP2
References, PMID: 20075866

Reaction 66: Binding
Participants: PPP2CA, EIF4EBP1
References, PMID: 16899564

Reaction 67: Binding
Participants: RPS6KB1, PPP2CA
References, PMID: 16899564

Reaction 68: Binding
Participants: JAK2, STAT5A
References, PMID: 10770492

Reaction 69: Binding
Participants: STAT5A, THRB
References, PMID: 10976919

Reaction 70: Binding
Participants: JAK2, SIRPA
References, PMID: 20826546

Reaction 71: Binding
Participants: ITGB1, SIRPA
References, PMID: 20826546

Reaction 72: Binding
Participants: PRLR, ITGB1
References, PMID: 20826546

Reaction 73: Binding
Participants: VAV2, PRLR
References, PMID: 15618286

Reaction 74: Binding
Participants: PRLR, ERBB4:JAK2 [cytoplasm]
Where:
  ERBB4:JAK2 = complex of ERBB4, JAK2
References, PMID: 18653779

Reaction 75: Binding
Participants: STAT5A, PIK3R2:PIK3R1 [cytoplasm]
Where:
  PIK3R2:PIK3R1 = complex of PIK3R2, PIK3R1
References, PMID: 17519353

Reaction 76: Binding
Participants: STAT5B
References, PMID: 20962278, 9528750, 10537136

Reaction 77: Binding
Participants: STAT5B, STAT5A
References, PMID: 9162035, 10537136, 11923474

Reaction 78: Binding
Participants: STAT5A, EP300
References, PMID: 9773981

Reaction 79: Transport
Moves between compartments (not named in the source): AKT1
References, PMID: 15286700

Reaction 80: Transport
Moves between compartments (not named in the source): FOXO3
References, PMID: 15286700

Reaction 81: Binding
Participants: PRL, PPIB
References, PMID: 10935542

Reaction 82: Transport
Moves between compartments (not named in the source): PRLR
References, PMID: 21816901

Reaction 83: Binding
Participants: STAT5A
References, PMID: 11751614, 10537136, 10514551

Reaction 84: Binding
Participants: PRLR, PRL
References, PMID: 1885580, 4369225

Reaction 85: Binding
Participants: PXN, NEK3
References, PMID: 17297458

Reaction 86: Binding
Participants: ERBB2, GRB2
References, PMID: 10938266

Reaction 87: Binding
Participants: ERBB2, JAK2
References, PMID: 10938266

Reaction 88: Binding
Participants: PTPN1, STAT5B
References, PMID: 10993888

Reaction 89: Binding
Participants: STAT5A, PTPN1
References, PMID: 10993888

Reaction 90: Binding
Participants: PTPN11, STAT5A
References, PMID: 12060651, 15334659

Reaction 91: Binding
Participants: STAT1
References, PMID: 9212064

Reaction 92: Binding
Participants: SHC1, JAK2
References, PMID: 8808687, 7628388, 9484913

Reaction 93: Binding
Participants: IRS1, PIK3R1:PIK3R2 [cytoplasm]
References, PMID: 12915997, 9624169

Reaction 94: Binding
Participants: IRS2, PIK3R1:PIK3R2 [cytoplasm]
References, PMID: 12915997, 9624169

Reaction 95: Binding
Participants: PRLR, ZAP70:VAV1 [cytoplasm]
Where:
  ZAP70:VAV1 = complex of ZAP70, VAV1
References, PMID: 10221598

Reaction 96: Binding
Participants: ZAP70, PRLR
References, PMID: 10221598

Reaction 97: Transport
Inputs: PRL:PPIB [cytoplasm]
Outputs: PRL:PPIB [Nucleus]
Where:
  PRL:PPIB = complex of PRL, PPIB
References, PMID: 10935542

Reaction 98: Transport
Moves between compartments (not named in the source): CCND1
References, PMID: 17519353

Reaction 99: Binding
Participants: ZAP70, VAV1
References, PMID: 10221598

Reaction 100: Binding
Participants: SOCS2, PRLR
References, PMID: 10455112

Reaction 101: Transport
Moves between compartments (not named in the source): VAV1
References, PMID: 7768923

Reaction 102: Transport
Moves between compartments (not named in the source): RELA
References, PMID: 12475392

Reaction 103: Transport
Moves between compartments (not named in the source): PRLR
References, PMID: 9175708

Reaction 104: Transport
Moves between compartments (not named in the source): PRL
References, PMID: 7706371

Reaction 105: Transport
Inputs: STAT5A:STAT5B [cytoplasm]
Outputs: STAT5B:STAT5A [Nucleus]
Where:
  STAT5A:STAT5B = complex of STAT5A, STAT5B
References, PMID: 10428824

Reaction 106: Transport
Moves between compartments (not named in the source): STAT5B
References, PMID: 16167341, 9075720, 11406124, 11773439, 11850439, 9528973

Reaction 107: Transport
Moves between compartments (not named in the source): STAT5A
References, PMID: 16167341, 20075866, 9075720, 11406124, 11773439, 16837552, 11850439

Reaction 108: Transport
Moves between compartments (not named in the source): PAK1
References, PMID: 21719533

Reaction 109: Transport
Moves between compartments (not named in the source): PTPN11
References, PMID: 12060651

Reaction 110: Phosphorylation
Inputs: GRB2
Outputs: GRB2 {phosphorylated} [cytoplasm]
Enzyme or catalyst: JAK2
References, PMID: 19273609

Reaction 111: Phosphorylation
Inputs: SH2B1
Outputs: SH2B1 {phosphorylated} [cytoplasm]

Reaction 112: Phosphorylation
Inputs: JAK2
Outputs: JAK2 {O4'-phospho-L-tyrosine at 1008, O4'-phospho-L-tyrosine at 1007} [cytoplasm]

Reaction 113: Phosphorylation
Inputs: VAV2
Outputs: VAV2 {phosphorylated} [cytoplasm]

Reaction 114: Phosphorylation
Inputs: JAK2
Outputs: JAK2 {phosphorylated} [cytoplasm]

Reaction 115: Phosphorylation
Inputs: RPS6
Outputs: RPS6 {phosphorylated} [cytoplasm]

Reaction 116: Phosphorylation
Inputs: STAT1
Outputs: STAT1 {O-phospho-L-serine at 727, O4'-phospho-L-tyrosine at 701} [cytoplasm]

Reaction 117: Proteolytic cleavage
Inputs: NFKBIB
Outputs: NFKBIB [cytoplasm]

Reaction 118: Phosphorylation
Inputs: IRS1
Outputs: IRS1 {phosphorylated} [cytoplasm]

Reaction 119: Phosphorylation
Inputs: MAP2K2
Outputs: MAP2K2 {phosphorylated} [cytoplasm]

Reaction 120: Phosphorylation
Inputs: PTK2
Outputs: PTK2 {phosphorylated} [cytoplasm]

Reaction 121: Phosphorylation
Inputs: PRLR
Outputs: PRLR {O-phospho-L-threonine at 391} [cytoplasm]
Enzyme or catalyst: JAK2
References, PMID: 9202403, 8188682, 18252943, 9212064

Reaction 122: Phosphorylation
Inputs: MAPK14
Outputs: MAPK14 {phosphorylated} [cytoplasm]

Reaction 123: Phosphorylation
Inputs: PTPN11
Outputs: PTPN11 {phosphorylated} [cytoplasm]
Enzyme or catalyst: JAK2
References, PMID: 8598196, 10991949

Reaction 124: Phosphorylation
Inputs: PAK1
Outputs: PAK1 {O4'-phospho-L-tyrosine at 285, O4'-phospho-L-tyrosine at 153, O4'-phospho-L-tyrosine at 201} [cytoplasm]
Enzyme or catalyst: JAK2
References, PMID: 17726028, 21566085

Reaction 125: Phosphorylation
Inputs: FYN
Outputs: FYN {phosphorylated} [cytoplasm]

Reaction 126: Phosphorylation
Inputs: PXN
Outputs: PXN {phosphorylated} [cytoplasm]

Reaction 127: Ubiquitination
Inputs: PRLR
Outputs: PRLR {ubiquitinated lysine} [cytoplasm]

Reaction 128: Phosphorylation
Inputs: SHC1
Outputs: SHC1 {phosphorylated} [cytoplasm]

Reaction 129: Phosphorylation
Inputs: STAT3
Outputs: STAT3 {O4'-phospho-L-tyrosine at 705} [cytoplasm]

Reaction 130: Acetylation
Inputs: STAT5B
Outputs: STAT5B {n-acetyl-lysine at 694, n-acetyl-lysine at 701, n-acetyl-lysine at 359} [cytoplasm]

Reaction 131: Phosphorylation
Inputs: CCND1
Outputs: CCND1 {phosphorylated} [Nucleus]

Reaction 132: Phosphorylation
Inputs: JAK1
Outputs: JAK1 {phosphorylated} [cytoplasm]

Reaction 133: Phosphorylation
Inputs: MTOR
Outputs: MTOR {phosphorylated} [cytoplasm]

Reaction 134: Phosphorylation
Inputs: ELK1
Outputs: ELK1 {phosphorylated} [cytoplasm]

Reaction 135: Phosphorylation
Inputs: MAPK14
Outputs: MAPK14 {O4'-phospho-L-tyrosine at 182, O-phospho-L-threonine at 180} [Nucleus]

Reaction 136: Phosphorylation
Inputs: MAPK4
Outputs: MAPK4 {phosphorylated} [cytoplasm]

Reaction 137: Phosphorylation
Inputs: PRKCB
Outputs: PRKCB {phosphorylated} [cytoplasm]

Reaction 138: Phosphorylation
Inputs: STAT3
Outputs: STAT3 {phosphorylated} [cytoplasm]

Reaction 139: Phosphorylation
Inputs: IRS2
Outputs: IRS2 {phosphorylated} [cytoplasm]

Reaction 140: Phosphorylation
Inputs: ERBB4
Outputs: ERBB4 {phosphorylated} [cytoplasm]
Enzyme or catalyst: JAK2
References, PMID: 18653779

Reaction 141: Phosphorylation
Inputs: ZAP70
Outputs: ZAP70 {phosphorylated} [cytoplasm]

Reaction 142: Phosphorylation
Inputs: RPS6KB1
Outputs: RPS6KB1 {phosphorylated} [cytoplasm]

Reaction 143: Phosphorylation
Inputs: RELA
Outputs: RELA {phosphorylated} [cytoplasm]

Reaction 144: Phosphorylation
Inputs: AKT1
Outputs: AKT1 {O-phospho-L-serine at 473} [cytoplasm]

Reaction 145: Phosphorylation
Inputs: LYN
Outputs: LYN {phosphorylated} [cytoplasm]
Enzyme or catalyst: LYN
References, PMID: 11452011

Reaction 146: Phosphorylation
Inputs: PRLR
Outputs: PRLR {O4'-phospho-L-tyrosine at 206} [cytoplasm]

Reaction 147: Phosphorylation
Inputs: CBL
Outputs: CBL {phosphorylated} [cytoplasm]

Reaction 148: Phosphorylation
Inputs: PIK3R1
Outputs: PIK3R1 {phosphorylated} [cytoplasm]

Reaction 149: Phosphorylation
Inputs: JAK2
Outputs: JAK2 {phosphorylated} [cytoplasm]
Enzyme or catalyst: JAK2
References, PMID: 8188682

Reaction 150: Proteolytic cleavage
Inputs: PRLR
Outputs: PRLR [cytoplasm]

Reaction 151: Phosphorylation
Inputs: MAPK3
Outputs: MAPK3 {O-phospho-L-threonine at 202, O4'-phospho-L-tyrosine at 204} [cytoplasm]

Reaction 152: Phosphorylation
Inputs: HLTF
Outputs: HLTF {phosphorylated} [cytoplasm]
Enzyme or catalyst: JAK2
References, PMID: 20562009

Reaction 153: Phosphorylation
Inputs: MYC
Outputs: MYC {phosphorylated} [cytoplasm]

Reaction 154: Phosphorylation
Inputs: PRLR
Outputs: PRLR {O-phospho-L-serine at 349} [cytoplasm]

Reaction 155: Phosphorylation
Inputs: NFKBIB
Outputs: NFKBIB {phosphorylated} [Nucleus]

Reaction 156: Phosphorylation
Inputs: ESR1
Outputs: ESR1 {O-phospho-L-serine at 118} [Nucleus]

Reaction 157: Phosphorylation
Inputs: MAP2K1
Outputs: MAP2K1 {phosphorylated} [cytoplasm]

Reaction 158: Phosphorylation
Inputs: PRKCD
Outputs: PRKCD {phosphorylated} [cytoplasm]

Reaction 159: Phosphorylation
Inputs: MAPK8
Outputs: MAPK8 {phosphorylated} [cytoplasm]

Reaction 160: Phosphorylation
Inputs: CBL
Outputs: CBL {O4'-phospho-L-tyrosine at 731} [cytoplasm]
Enzyme or catalyst: FYN
References, PMID: 9890970

Reaction 161: Phosphorylation
Inputs: MAP2K1
Outputs: MAP2K1 {O-phospho-L-serine at 218, O-phospho-L-serine at 222} [cytoplasm]

Reaction 162: Phosphorylation
Inputs: FOXO3
Outputs: FOXO3 {phosphorylated}

Reaction 163: Phosphorylation
Inputs: PTPN6
Outputs: PTPN6 {phosphorylated} [cytoplasm]

Reaction 164: Phosphorylation
Inputs: ERBB4
Outputs: ERBB4 {phosphorylated} [cytoplasm]

Reaction 165: Phosphorylation
Inputs: EIF4EBP1
Outputs: EIF4EBP1 {phosphorylated} [cytoplasm]

Reaction 166: Phosphorylation
Inputs: ERBB2
Outputs: ERBB2 {phosphorylated} [cytoplasm]

Reaction 167: Phosphorylation
Inputs: TYK2
Outputs: TYK2 {phosphorylated} [cytoplasm]

Reaction 168: Phosphorylation
Inputs: MAP2K1
Outputs: MAP2K1 {phosphorylated} [cytoplasm]
Enzyme or catalyst: RAF1
References, PMID: 9484913

Reaction 169: Phosphorylation
Inputs: JUN
Outputs: JUN {phosphorylated} [cytoplasm]

Reaction 170: Phosphorylation
Inputs: VAV1
Outputs: VAV1 {phosphorylated} [cytoplasm]

Reaction 171: Phosphorylation
Inputs: STAT5A
Outputs: STAT5A {O4'-phospho-L-tyrosine at 694} [cytoplasm]

Reaction 172: Phosphorylation
Inputs: KHDRBS1
Outputs: KHDRBS1 {phosphorylated} [cytoplasm]

Reaction 173: Phosphorylation
Inputs: MAPK9
Outputs: MAPK9 {phosphorylated} [cytoplasm]

Reaction 174: Ubiquitination
Inputs: JAK2
Outputs: JAK2 {ubiquitinated lysine} [cytoplasm]

Reaction 175: Phosphorylation
Inputs: IGBP1
Outputs: IGBP1 {phosphorylated} [cytoplasm]

Reaction 176: Phosphorylation
Inputs: NFKB1
Outputs: NFKB1 {phosphorylated} [cytoplasm]

Reaction 177: Phosphorylation
Inputs: SRC
Outputs: SRC {phosphorylated} [cytoplasm]

Reaction 178: Phosphorylation
Inputs: THRB
Outputs: THRB {phosphorylated} [cytoplasm]

Reaction 179: Phosphorylation
Inputs: SLC12A2
Outputs: SLC12A2 {phosphorylated} [Basolateralmembrane]

Reaction 180: Phosphorylation
Inputs: MAPK7
Outputs: MAPK7 {phosphorylated} [cytoplasm]

Reaction 181: Phosphorylation
Inputs: AKT1
Outputs: AKT1 {phosphorylated}

Reaction 182: Phosphorylation
Inputs: MAP2K2
Outputs: MAP2K2 {O-phospho-L-serine at 222, O-phospho-L-serine at 227} [cytoplasm]

Reaction 183: Phosphorylation
Inputs: MAPK8
Outputs: MAPK8 {O4'-phospho-L-tyrosine at 185, O-phospho-L-threonine at 183} [cytoplasm]

Reaction 184: Phosphorylation
Inputs: FOS
Outputs: FOS {phosphorylated} [cytoplasm]

Reaction 185: Phosphorylation
Inputs: RPS6KA2
Outputs: RPS6KA2 {phosphorylated} [cytoplasm]

Reaction 186: Phosphorylation
Inputs: MAPK1
Outputs: MAPK1 {O4'-phospho-L-tyrosine at 187, O-phospho-L-threonine at 185} [cytoplasm]

Reaction 187: Phosphorylation
Inputs: NFKBIA
Outputs: NFKBIA {O-phospho-L-serine at 32, O-phospho-L-serine at 36} [cytoplasm]

Reaction 188: Phosphorylation
Inputs: EGFR
Outputs: EGFR {phosphorylated} [cytoplasm]

Reaction 189: Phosphorylation
Inputs: GSK3B
Outputs: GSK3B {phosphorylated} [cytoplasm]

Reaction 190: Phosphorylation
Inputs: CD3E
Outputs: CD3E {phosphorylated} [cytoplasm]

Reaction 191: Phosphorylation
Inputs: STAT5B
Outputs: STAT5B {O4'-phospho-L-tyrosine at 699} [cytoplasm]

Reaction 192: Phosphorylation
Inputs: RAF1
Outputs: RAF1 {phosphorylated} [cytoplasm]

Reaction 193: Phosphorylation
Inputs: RB1
Outputs: RB1 {O-phospho-L-serine at 780} [cytoplasm]

Reaction 194: Proteolytic cleavage
Inputs: JAK2
Outputs: JAK2 [cytoplasm]

Reaction 195: Phosphorylation
Inputs: FYN
Outputs: FYN {phosphorylated} [cytoplasm]
Enzyme or catalyst: FYN
References, PMID: 7935483, 11452011

Reaction 196: Phosphorylation
Inputs: BRAF
Outputs: BRAF {phosphorylated} [cytoplasm]

Reaction 197: Proteolytic cleavage
Inputs: PRL
Outputs: PRL [extracellular region]
Enzyme or catalyst: CTSD
References, PMID: 15456852, 15192082

Reaction 198: Phosphorylation
Inputs: GAB2
Outputs: GAB2 {phosphorylated} [cytoplasm]

Reaction 199: Phosphorylation
Inputs: PTPN11
Outputs: PTPN11 {phosphorylated} [cytoplasm]

Genes (105): AGAP2, AKT1, BRAF, BTRC, CAMLG, CBL, CCND1, CD3E, CISH, CPAP, CREBBP, CTSD, DNM2, EGFR, EIF4EBP1, ELK1, EP300, ERBB2, ERBB4, ESR1, FBXW11, FLNA, FOS, FOXO3, FYN, GAB2, GRB2, GSK3B, HLTF, HMGN2, IGBP1, IRS1, IRS2, ITGB1, JAK1, JAK2, JUN, KHDRBS1, LYN, MAP2K1, MAP2K2, MAPK1, MAPK14, MAPK3, MAPK4, MAPK7, MAPK8, MAPK9, MTOR, MYB, MYC, NCK1, NEK3, NFKB1, NFKBIA, NFKBIB, PAK1, PIAS3, PIK3CA, PIK3CB, PIK3CG, PIK3R1, PIK3R2, PLAU, PPIA, PPIB, PPP2CA, PRKCB, PRKCD, PRL, PRLR, PTK2, PTPN1, PTPN11, PTPN6, PXN, RAF1, RB1, RELA, RPS6, RPS6KA2, RPS6KB1, SERPINE1, SH2B1, SHC1, SIRPA, SLC12A2, SOCS1, SOCS2, SOCS3, SOCS7, SOS1, SRC, STAT1, STAT3, STAT5A, STAT5B, TEC, THRB, TYK2, VAV1, VAV2, YWHAG, YWHAZ, ZAP70